Bilirubin
Homo sapiens, Comparative Toxicogenomics Database, MeSH D001663

Bilirubin results in decreased expression of mRNA:
- ALAD, ANXA1, ARHGAP29, ASB13, ATP1A1, AXIN2, BLOC1S1, C1D, CAT, CCDC80, CCND1, CD302, CLCC1, CLIP1, COL3A1, COX15, CPD, CTSH, DEPTOR, DMKN, DNPEP, DPY19L1, EGLN1, EI24, EID1, ENDOD1, FAM174A, GAS5, GSN, GSTA3, GSTA4, GSTK1, GSTM1, GSTP1, HACD4, HEPH, IDH2, IGFBP3, LAMB1, LAMP2, LEPROT, LRP1, LY6S, MAF, MAPRE2, ME2, MEGF9, MGST2, MPZL2, MRPL18, NID1, NNT, PDK1, PGAP2, PHB1, PIAS1, PIK3R1, PLA1A, PMP22, PON2, PRDX4, RBM39, RBM5, RHOBTB3, RNASE4, S100A10, S100A4, SCP2, SELENBP1, SERPINB1A, SESN1, SGPP1, SLC16A12, SNX14, SOST, SP5, TAPBP, TCF4, TM9SF2, TNFRSF19, TPP1, TRIB2, UBE2I, UQCR11, UQCRB, UQCRC1, UQCRH, UXS1, VLDLR, ZBTB20, TSLIG1, ZCCHC7, ZFP207, ZFP53 (PMID 20196124)

Bilirubin results in increased expression of mRNA:
- AREG, ATF3, CHAC1, CHKA, CSF2, CXCL10, CXCL11, CXCL2, CYP1A1, DDIT3, DUSP5, FOSL1, GADD45B, H1-4, H2AC25, H2BC4, H3C15, H4C9, HERPUD1, HMOX1, HSPA5, IFRD1, IL6, LIF, MMP13, NOCT, OSGIN1, PIRA1, RASSF4, SERPINE1, SPEER4B, TIPARP, ZFAND2A (PMID 20196124)
- CYP2B6, CYP2C9, CYP3A4, GSTA1, GSTA2, SLCO1B1, UGT1A1 (PMID 15382119)
- ATF6, CXCL8, RELA, TNF, XBP1 (PMID 27578021)
- NR1I2, NR1I3, SLC23A1, SLC23A2 (PMID 18706437)
- SLC3A2, SLC7A11 (PMID 22216172)

Bilirubin results in increased expression of protein:
- CXCL8, HSPA5, TNF (PMID 27578021)
- CYP1A1 (PMID 20196124)

Bilirubin results in decreased activity of protein:
- UGT1A1, UGT1A3, UGT2B15 (PMID 15334623)
- CYP2A6 (PMID 22465937)

Bilirubin results in decreased phosphorylation of protein:
- MAPK1, MAPK3 (PMID 12690112)

Bilirubin binds to protein:
- ALB (PMID 21280114)

Bilirubin results in increased cleavage of protein:
- CASP3 (PMID 27578021)

Bilirubin results in increased stability of protein:
- CYP2A6 (PMID 22465937)

Bilirubin affects the expression of mRNA:
- DNAJB1 (PMID 20196124)

Bilirubin affects the activity of protein:
- HMOX1 (PMID 12690112)

Bilirubin results in decreased susceptibility to protein:
- IL18 (PMID 18215737)

Bilirubin results in increased expression of protein modified form:
- PARP1 (PMID 27578021)

Interactions in context:
- ABCC1 protein affects the transport of Bilirubin (PMID 15245331)
- Adenosine Triphosphate promotes the reaction [ABCC1 protein affects the transport of Bilirubin] (PMID 15245331)
- Bilirubin inhibits the reaction [ABCC1 protein affects the transport of Leukotriene C4] (PMID 15245331)
- Glutathione promotes the reaction [ABCC1 protein affects the transport of Bilirubin] (PMID 15245331)
- verlukast inhibits the reaction [ABCC1 protein affects the transport of Bilirubin] (PMID 15245331)
- Bilirubin inhibits the reaction [IL18 protein results in decreased phosphorylation of AKT1 protein] (PMID 18215737)
- ALB protein binds to Bilirubin (PMID 33788065)
- [homocysteine thiolactone results in increased metabolism of ALB protein] affects the reaction [ALB protein binds to Bilirubin] (PMID 33788065)
- Sulfisoxazole inhibits the reaction [Bilirubin binds to ALB protein] (PMID 21280114)
- EIF2AK3 mRNA promotes the reaction [Bilirubin results in increased expression of CXCL8 mRNA] (PMID 27578021)
- prolinedithiocarbamate inhibits the reaction [Bilirubin results in increased expression of CXCL8 mRNA] (PMID 27578021)
- Bilirubin inhibits the reaction [Cycloheximide results in decreased expression of CYP2A6 protein] (PMID 22465937)
- Bilirubin results in increased expression of and results in increased activity of CYP2A6 protein (PMID 22465937)
- CYP2A6 protein results in increased oxidation of Bilirubin (PMID 22465937)
- [CYP2A6 protein results in increased oxidation of Bilirubin] which results in increased chemical synthesis of Biliverdine (PMID 22465937)
- IL1B protein inhibits the reaction [Bilirubin results in increased expression of CYP2B6 mRNA] (PMID 15382119)
- IL1B protein inhibits the reaction [Bilirubin results in increased expression of CYP2C9 mRNA] (PMID 15382119)
- IL1B protein inhibits the reaction [Bilirubin results in increased expression of CYP3A4 mRNA] (PMID 15382119)
- Bilirubin inhibits the reaction [cobaltous chloride results in increased expression of EDN1 mRNA] (PMID 27297870)
- Bilirubin inhibits the reaction [cobaltous chloride results in increased secretion of EDN1 protein] (PMID 27297870)
- Bilirubin results in increased phosphorylation of and results in increased activity of EIF2AK3 protein (PMID 20196124)
- Bilirubin results in increased phosphorylation of and results in increased activity of EIF2S1 protein (PMID 20196124)
- Bilirubin inhibits the reaction [Oxygen deficiency results in increased expression of FLT1 protein] (PMID 25371888)
- IL1B protein inhibits the reaction [Bilirubin results in increased expression of GSTA1 mRNA] (PMID 15382119)
- IL1B protein inhibits the reaction [Bilirubin results in increased expression of GSTA2 mRNA] (PMID 15382119)
- Bilirubin inhibits the reaction [cobaltous chloride results in increased expression of HIF1A mRNA] (PMID 27297870)
- Bilirubin inhibits the reaction [cobaltous chloride results in increased expression of HIF1A protein] (PMID 27297870)
- Atazanavir Sulfate promotes the reaction [HMOX1 protein results in increased chemical synthesis of Bilirubin] (PMID 26968795)
- Bilirubin inhibits the reaction [Ritonavir results in increased expression of HMOX1 protein] (PMID 26968795)
- Bilirubin inhibits the reaction [[tin protoporphyrin IX results in decreased activity of HMOX1 protein] which results in increased chemical synthesis of Reactive Oxygen Species] (PMID 12690112)
- [Ethanol results in increased expression of HMOX1 protein] which results in increased abundance of Bilirubin (PMID 15602829)
- HMOX1 protein results in increased abundance of Bilirubin (PMID 15226216)
- HMOX1 protein results in increased chemical synthesis of Bilirubin (PMID 26968795)
- Lopinavir promotes the reaction [HMOX1 protein results in increased chemical synthesis of Bilirubin] (PMID 26968795)
- Ritonavir promotes the reaction [HMOX1 protein results in increased chemical synthesis of Bilirubin] (PMID 26968795)
- Bilirubin inhibits the reaction [IL18 protein results in increased expression of PTEN protein] (PMID 18215737)
- IL1B protein inhibits the reaction [Bilirubin results in increased expression of SLCO1B1 mRNA] (PMID 15382119)
- IL1B protein inhibits the reaction [Bilirubin results in increased expression of UGT1A1 mRNA] (PMID 15382119)
- Bilirubin results in increased activity of [SLC7A11 protein co-treated with SLC3A2 protein] (PMID 22216172)
- [Bilirubin results in increased activity of [SLC7A11 protein co-treated with SLC3A2 protein]] which results in increased uptake of Cystine (PMID 22216172)
- [[Bilirubin results in increased activity of [SLC7A11 protein co-treated with SLC3A2 protein]] which results in increased uptake of Cystine] which results in increased abundance of Glutathione (PMID 22216172)
- [[[Bilirubin results in increased activity of [SLC7A11 protein co-treated with SLC3A2 protein]] which results in increased uptake of Cystine] which results in increased abundance of Glutathione] which results in decreased susceptibility to Hydrogen Peroxide (PMID 22216172)
- Bilirubin inhibits the reaction [SLCO1B1 protein results in increased import of estradiol-17 beta-glucuronide] (PMID 19560444)
- 5-Methoxypsoralen promotes the reaction [UGT1A1 protein results in increased glucuronidation of Bilirubin] (PMID 17599282)
- chrysin promotes the reaction [UGT1A1 protein affects the glucuronidation of Bilirubin] (PMID 10950852)
- chrysin promotes the reaction [UGT1A1 protein results in increased glucuronidation of Bilirubin] (PMID 17599282)
- Coumarins analog promotes the reaction [UGT1A1 protein results in increased glucuronidation of Bilirubin] (PMID 17599282)
- imperatorin promotes the reaction [UGT1A1 protein results in increased glucuronidation of Bilirubin] (PMID 17599282)
- UGT1A1 gene mutant form results in decreased glucuronidation of Bilirubin (PMID 17898154)
- UGT1A1 protein results in increased glucuronidation of and results in decreased activity of Bilirubin (PMID 15557560)
- UGT1A1 protein results in increased glucuronidation of Bilirubin (PMID 15988124, 17599282, 17898154)
- UGT1A1 protein results in increased metabolism of Bilirubin (PMID 23401472, 27060662)
- UGT1A1 results in increased glucuronidation of Bilirubin (PMID 25370011)

Effects on cell and tissue processes:
- Bilirubin results in decreased cell population proliferation, in MCF-7 Cells (PMID 24211270)
- [Ribavirin affects heterocycle metabolic process] which results in decreased abundance of Bilirubin, in Lung, Cell Line, Tumor (PMID 36529159)
- Bilirubin promotes the reaction [cupric chloride results in increased lipid catabolic process], in Erythrocytes (PMID 29079291)
- Bilirubin results in increased lipid catabolic process, in Erythrocytes (PMID 29079291)
- cupric chloride promotes the reaction [Bilirubin results in increased lipid catabolic process], in Erythrocytes (PMID 29079291)
- Penicillamine inhibits the reaction [Bilirubin promotes the reaction [cupric chloride results in increased lipid catabolic process]], in Erythrocytes (PMID 29079291)
- Penicillamine inhibits the reaction [cupric chloride promotes the reaction [Bilirubin results in increased lipid catabolic process]], in Erythrocytes (PMID 29079291)
- Bilirubin results in increased positive regulation of apoptotic process, in Neural Stem Cells, Cell Line, Tumor (PMID 27578021)
- Bilirubin results in increased positive regulation of cell death, in Neurons, Cell Line (PMID 27578021)
- DDIT3 mRNA promotes the reaction [Bilirubin results in increased positive regulation of cell death], in Neural Stem Cells, Cell Line, Tumor (PMID 27578021)
- Bilirubin results in increased positive regulation of inflammatory response, in Neural Stem Cells, Cell Line, Tumor (PMID 27578021)
- Bilirubin results in increased positive regulation of NF-kappaB transcription factor activity, in Neural Stem Cells, Cell Line, Tumor (PMID 27578021)
- [Bilirubin results in increased positive regulation of NF-kappaB transcription factor activity] which results in increased expression of CXCL8 mRNA, in Neural Stem Cells, Cell Line, Tumor (PMID 27578021)
- Bilirubin inhibits the reaction [cobaltous chloride results in increased reactive oxygen species biosynthetic process], in Human Umbilical Vein Endothelial Cells (PMID 27297870)
- Bilirubin inhibits the reaction [Oxygen deficiency results in increased reactive oxygen species metabolic process], in Placenta, Cell Line, Tumor (PMID 25371888)
- Bilirubin results in increased response to endoplasmic reticulum stress, in Neurons, Cell Line, Tumor (PMID 27578021)
